Left side:
- 1-tetradecanoyl-sn-glycerol 3-phosphate [1-myristoyl-sn-glycerol 3-phosphate(2−)]: CHEBI:72683; formula C17H33O7P, charge -2; SMILES CCCCCCCCCCCCCC(=O)OC[C@@H](O)COP(=O)([O-])[O-]
- (9Z)-octadecenoyl-CoA [oleoyl-CoA(4−)]: CHEBI:57387; formula C39H64N7O17P3S, charge -4; SMILES CCCCCCCC/C=C\CCCCCCCC(=O)SCCNC(=O)CCNC(=O)[C@H](O)C(C)(C)COP(=O)([O-])OP(=O)([O-])OC[C@H]1O[C@@H](n2cnc3c(N)ncnc32)[C@H](O)[C@@H]1OP(=O)([O-])[O-]
Right side:
- 1-tetradecanoyl-2-(9Z)-octadecenoyl-sn-glycero-3-phosphate [1-myristoyl-2-oleoyl-sn-glycero-3-phosphate(2−)]: CHEBI:74586; formula C35H65O8P, charge -2; SMILES CCCCCCCC/C=C\CCCCCCCC(=O)O[C@H](COC(=O)CCCCCCCCCCCCC)COP(=O)([O-])[O-]
- CoA [coenzyme A(4−)]: CHEBI:57287; formula C21H32N7O16P3S, charge -4; SMILES CC(C)(COP(=O)([O-])OP(=O)([O-])OC[C@H]1O[C@@H](n2cnc3c(N)ncnc32)[C@H](O)[C@@H]1OP(=O)([O-])[O-])[C@@H](O)C(=O)NCCC(=O)NCCS
Reaction SMILES (left to right): CCCCCCCCCCCCCC(=O)OC[C@@H](O)COP(=O)([O-])[O-].CCCCCCCC/C=C\CCCCCCCC(=O)SCCNC(=O)CCNC(=O)[C@H](O)C(C)(C)COP(=O)([O-])OP(=O)([O-])OC[C@H]1O[C@@H](N2C=NC3=C2N=CN=C3N)[C@H](O)[C@@H]1OP(=O)([O-])[O-]>>CCCCCCCC/C=C\CCCCCCCC(=O)O[C@H](COC(=O)CCCCCCCCCCCCC)COP(=O)([O-])[O-].CC(C)(COP(=O)([O-])OP(=O)([O-])OC[C@H]1O[C@@H](N2C=NC3=C2N=CN=C3N)[C@H](O)[C@@H]1OP(=O)([O-])[O-])[C@@H](O)C(=O)NCCC(=O)NCCS
Status: approved, chemically balanced.

Enzymes curated in Swiss-Prot (12 proteins, 8 organisms):
- Homo sapiens (Human): AGPAT2, 1-acyl-sn-glycerol-3-phosphate acyltransferase beta (O15120; physiological direction left-to-right; experimental; PMID:21873652); GPAT3, Glycerol-3-phosphate acyltransferase 3 (Q53EU6; physiological direction left-to-right; experimental; PMID:19318427); AGPAT1, 1-acyl-sn-glycerol-3-phosphate acyltransferase alpha (Q99943; physiological direction left-to-right; experimental; PMID:21873652)
- Bos taurus (Bovine): AGPAT1, 1-acyl-sn-glycerol-3-phosphate acyltransferase alpha (Q95JH2; physiological direction left-to-right; by similarity)
- Danio rerio (Zebrafish) (Brachydanio rerio): gpat3, Glycerol-3-phosphate acyltransferase 3 (Q6DG38; physiological direction left-to-right; by similarity)
- Gallus gallus (Chicken): GPAT3, Glycerol-3-phosphate acyltransferase 3 (Q5ZLL8; physiological direction left-to-right; by similarity)
- Mus musculus (Mouse): Agpat1, 1-acyl-sn-glycerol-3-phosphate acyltransferase alpha (O35083; physiological direction left-to-right; by similarity); Gpat3, Glycerol-3-phosphate acyltransferase 3 (Q8C0N2; physiological direction left-to-right; by similarity); Agpat2, 1-acyl-sn-glycerol-3-phosphate acyltransferase beta (Q8K3K7; physiological direction left-to-right; by similarity)
- Ovis aries (Sheep): AGPAT1, 1-acyl-sn-glycerol-3-phosphate acyltransferase alpha (Q95JH0; physiological direction left-to-right; by similarity)
- Rattus norvegicus (Rat): Gpat3, Glycerol-3-phosphate acyltransferase 3 (Q4V8J4; physiological direction left-to-right; by similarity)
- Xenopus laevis (African clawed frog): gpat3, Glycerol-3-phosphate acyltransferase 3 (Q68F37; physiological direction left-to-right; by similarity)

Literature: PMID:21873652, PMID:19318427

These participants make up RHEA:37187: 1-tetradecanoyl-sn-glycerol 3-phosphate + (9Z)-octadecenoyl-CoA = 1-tetradecanoyl-2-(9Z)-octadecenoyl-sn-glycero-3-phosphate + CoA
Gene Ontology function: GO:0003841 1-acylglycerol-3-phosphate O-acyltransferase activity
Specific form of: a 1-acyl-sn-glycero-3-phosphate + an acyl-CoA = a 1,2-diacyl-sn-glycero-3-phosphate + CoA (RHEA:19709)
